MNXR116153: reaction in the MetaNetX namespace

Reaction: glutathione disulfide (MNXM1371191) + a reduced glutaredoxin (MNXM738115) = 2 glutathione (MNXM490899) + an oxidized glutaredoxin (MNXM733039)
Mass and charge balanced.
Compounds:
- glutathione disulfide (MNXM1371191; chebi:58297), C20H30N6O12S2, charge -2, SMILES [NH3+][C@@H](CCC(=O)N[C@@H](CSSC[C@H](NC(=O)CC[C@H]([NH3+])C(=O)[O-])C(=O)NCC(=O)[O-])C(=O)NCC(=O)[O-])C(=O)[O-]
- a reduced glutaredoxin (MNXM738115; metacycM:Red-Glutaredoxins), C10H15N5O4S2*4, charge 0, SMILES [*]NC(=O)C(CS)NC(=O)C([*])NC(=O)C([*])NC(=O)C(CS)N[*]
- glutathione (MNXM490899; chebi:57925), C10H16N3O6S, charge -1, SMILES [NH3+][C@@H](CCC(=O)N[C@@H](CS)C(=O)NCC(=O)[O-])C(=O)[O-]
- an oxidized glutaredoxin (MNXM733039; metacycM:Ox-Glutaredoxins), C10H13N5O4S2*4, charge 0, SMILES [*]NC(=O)C1CSSCC(N[*])C(=O)NC([*])C(=O)NC([*])C(=O)N1

The same reaction in each source database:
- MetaCyc PRODISULFREDUCT-A-RXN: 2 glutathione + an oxidized glutaredoxin => glutathione disulfide + a reduced glutaredoxin
